Organism: Homo sapiens

Ligands in cell-cell communication lists:
TNFRSF10A (Tumor necrosis factor receptor superfamily member 10A): listed by Baccin 2019 (via LIANA), HPMR (via LIANA), OmniPath ligrecextra; most lists have ligand and receptor the other way round; PMID 10894161, 9082980, 20103630, 10549288, 15766588, 9325248, 10894160, 19427028, 16189514, 26457518, 12628743
TNFRSF10B (Tumor necrosis factor receptor superfamily member 10B): listed by HPMR (via LIANA), OmniPath ligrecextra; most lists have ligand and receptor the other way round; PMID 20097879, 10894161, 20103630, 11094155, 10549288, 15766588, 22266862, 9311998, 21822306, 21525171, 9325248, 10894160, 16227629, 10542098, 21459798, 19427028, 16189514, 9242610, 15688023, 22585859, 25043603, 12628743, 23678861, 10893238, 15110168
TNFRSF11B (Tumor necrosis factor receptor superfamily member 11B): listed by Baccin 2019 (via LIANA), OmniPath ligrecextra; most lists have ligand and receptor the other way round; PMID 12221720, 9520411
TNFRSF10C (Tumor necrosis factor receptor superfamily member 10C): listed by HPMR (via LIANA); most lists have ligand and receptor the other way round
TNFRSF10D (Tumor necrosis factor receptor superfamily member 10D): listed by HPMR (via LIANA); most lists have ligand and receptor the other way round

Receptor: TNFSF10
Protein name: Tumor necrosis factor ligand superfamily member 10